MNXR169721: selenate reductase (quinol)

Reaction: selenite (MNXM1157) + a quinone (MNXM740099) + H2O (WATER) = selenate (MNXM2282) + a quinol (MNXM56807)
Mass and charge balanced.
EC numbers: 1.97.1.14 (selenate reductase (quinol))

The same reaction in each source database:
- Rhea 51636: selenite + a quinone + H2O = selenate + a quinol
